3-[(3aS,4S,5R,7aS)-5-hydroxy-7a-methyl-1-oxo-octahydro-1H-indene-4-carboxylate (cpd24032) in ModelSEED biochemistry

formula C11H15O4, charge -1, mass 212.0; SMILES C[C@]12CC[C@@H](O)[C@@H](C(=O)[O-])[C@@H]1CCC2=O; InChIKey SGOHPGDCWYIGSZ-NJANEAIBSA-M

Synonyms: 3aalpha-H-4alpha-carboxy-5-hydroxy-7abeta-methylhexahydro-1-indanone; 5OH-HIC

MetaCyc CPD-13759

Formed in:
- H2O + 3-[(3aS,4S,5R,7aS)-5-hydroxy-7a-methyl-1-oxo-octahydro-1H-inden-4-yl]-3-oxopropanoyl-CoA => Acetyl-CoA + H+ + 3-[(3aS,4S,5R,7aS)-5-hydroxy-7a-methyl-1-oxo-octahydro-1H-indene-4-carboxylate (rxn23154, EC 3.1.2.-)
Consumed in:
- ATP + CoA + 3-[(3aS,4S,5R,7aS)-5-hydroxy-7a-methyl-1-oxo-octahydro-1H-indene-4-carboxylate <=> PPi + AMP + 3-[(3aS,4S,5R,7aS)-5-hydroxy-7a-methyl-1-oxo-octahydro-1H-indene-4-carboxyl-CoA (rxn57246)